trehalose biosynthesis VI

Organisms with evidence: Thermococcus litoralis
Source: MetaCyc

Reaction steps:
1. an NDP-α-D-glucose + D-glucopyranose <=> α,α-trehalose + a nucleoside diphosphate + H+ (EC 2.4.1.245; RXN-9603)
   enzyme: trehalose synthase [Thermococcus litoralis], encoded by treT (OCC_03547); activated by Mg2+ (allosteric)

Genes (1): treT

Identifier: PWY-5983
Pathway class: Trehalose Biosynthesis
Expected taxonomic range: Thermotogae; Archaea
